# Pyruvate carboxylase
Class: enzyme
Family: Carboxylases
Genes: human PC; mouse Pcx; rat Pc

Ligands:
dendrophenol (inhibitor, inhibition; pIC50 7.5; human; PMID 34931827)
erianin (inhibitor, inhibition; pIC50 8.3; human; PMID 34931827)